Kinetochore-fiber stabilization
KEGG network element N01548, Homo sapiens
Type: Reference

## Definition
CLTC+PIK3C2A == TACC3

## Steps
1. CLTC+PIK3C2A forms a complex with TACC3.

## Genes
- CLTC; clathrin heavy chain (GeneID 1213)
- PIK3C2A; phosphatidylinositol-4-phosphate 3-kinase catalytic subunit type 2 alpha (GeneID 5286)
- TACC3; transforming acidic coiled-coil containing protein 3 (GeneID 10460)

## Network maps
- Regulation of kinetochore-microtubule interactions (nt06515)

## References
- Monda JK and Cheeseman IM. The kinetochore-microtubule interface at a glance. J Cell Sci 131:jcs214577 (2018) doi:10.1242/jcs.214577
- Gulluni F et al. Mitotic Spindle Assembly and Genomic Stability in Breast Cancer Require PI3K-C2alpha Scaffolding Function. Cancer Cell 32:444-459.e7 (2017) doi:10.1016/j.ccell.2017.09.002
